OptFlux repository model iCyc792: beta-alanine biosynthesis II
Organism: an organism that the file does not name
1 reaction and 1 gene.
The model file names no subsystems; reactions are grouped by the subsystem or pathway that their identifiers have in BiGG, VMH, KEGG or MetaCyc, so a group may be only a fragment of its pathway.

- ATP + CoA + Propionate => PPi + AMP + Propionyl-CoA in the cytosol. Propanoate:CoA ligase (AMP-forming) (EC 6.2.1.1), encoded by PCC7424_3203.